Organism: Pseudomonas aeruginosa PAO1
Source: PAMDB

Proteins:
Phosphoadenosine phosphosulfate reductase (cysH, PA1756); Sulfate adenylyltransferase subunit 1 (cysN, PA4442); Sulfate adenylyltransferase subunit 2 (cysD, PA4443); Adenylyl-sulfate kinase (cysC, PA1393)

Metabolites:
Hydrogen ion; ATP; ADP; NADPH; NADP+; Water; diphosphate; Hydrogen sulfide; acetate; Sulfite; Sulfate; L-Homocysteine; O-acetyl-L-homoserine; adenosine 5'-phosphosulfate; adenosine 3',5'-bisphosphate; 3'-phosphoadenylyl-sulfate

Pathway: sulfate assimilation 2 (PWY-781)